SDF4 (stromal cell derived factor 4)
Signalling relations curated in SPIKE. Organism: Homo sapiens.

Interacts with: ZNF512B (Y2H) [PMID 15231748]